Pathway figure: Functional features of SLC6A14 and SLC38A5 and their relevance to glutaminolysis and serine–glycine–one-carbon pathway
Paper: SLC6A14 and SLC38A5 Drive the Glutaminolysis and Serine–Glycine–One-Carbon Pathways in Cancer. Tyler Sniegowski, et al. Pharmaceuticals (Basel). 2021 Mar;14(3):216. PMC8000594, F2
Text mining of the figure suggests these Homo sapiens genes: SLC6A14, SLTM, SLC38A5, CADM1

Caption: Functional features of SLC6A14 and SLC38A5 and their relevance to glutaminolysis and serine–glycine–one-carbon pathway. Figure legend 1, Serine hydroxymethyl transferase (SHMT); 2, Glycine cleavage system; 3, Phosphoserine aminotransferase (PSAT); 4, Phosphoglycerate dehydrogenase (PHGDH); 5, Methionine synthase; THF, Tetrahydrofolate.
